MNXR191632: reaction in the MetaNetX namespace

Reaction: O-[S-5-hexenoylpantetheine-4'-phosphoryl]serine residue + 2 a reduced ferredoxin [iron-sulfur] cluster + 2 H(+) + O2 = O-[S-5-hexynoylpantetheine-4'-phosphoryl]serine residue + 2 an oxidized ferredoxin [iron-sulfur] cluster + 2 H2O
Mass and charge balanced.
Compounds:
- O-[S-5-hexenoylpantetheine-4'-phosphoryl]serine residue (MNXM147001; chebi:86298), C20H33N3O9PS*2, charge -1, SMILES [*]N[C@@H](COP(=O)([O-])OCC(C)(C)[C@@H](O)C(=O)NCCC(=O)NCCSC(=O)CCCC=C)C([*])=O
- a reduced ferredoxin [iron-sulfur] cluster (MNXM169; metacycM:Reduced-ferredoxins), Fe2S2*8, charge 1, SMILES [*][*][Fe+2]1([*][*])[S-2][Fe+3]([*][*])([*][*])[S-2]1
- H(+) (MNXM1; mnx:PROTON), H, charge 1, SMILES [H+]
- O2 (MNXM735438; chebi:15379), O2, charge 0, SMILES O=O
- O-[S-5-hexynoylpantetheine-4'-phosphoryl]serine residue (MNXM147237; chebi:86299), C20H31N3O9PS*2, charge -1, SMILES [*]N[C@@H](COP(=O)([O-])OCC(C)(C)[C@@H](O)C(=O)NCCC(=O)NCCSC(=O)CCCC#C)C([*])=O
- an oxidized ferredoxin [iron-sulfur] cluster (MNXM178; metacycM:Oxidized-ferredoxins), Fe2S2*8, charge 2, SMILES [*][*][Fe+3]1([*][*])[S-2][Fe+3]([*][*])([*][*])[S-2]1
- H2O (WATER; mnx:WATER), H2O, charge 0, SMILES [H]O[H]

The same reaction in each source database:
- MetaCyc RXN-16466: a 5-hexenoyl-[acp] + 2 a reduced ferredoxin [iron-sulfur] cluster + dioxygen + 2 H+ => a 5-hexynoyl-[acp] + 2 an oxidized ferredoxin [iron-sulfur] cluster + 2 H2O
